Organism: Exiguobacterium artemiae (strain DSM 17290 / CCUG 55495 / CIP 109462 / JCM 13490 / 255-15) (Exiguobacterium sibiricum)

Sub-pathway: S-adenosylmethioninamine from S-adenosyl-L-methionine
Step 1 of 1: S-adenosylmethionine decarboxylase proenzyme, gene speH (Exig_2198), UniProt B1YK97, EC 4.1.1.50
  S-adenosyl-L-methionine + H(+) = S-adenosyl 3-(methylsulfanyl)propylamine + CO2 [RHEA:15981]
  Cofactors: pyruvate
  Function: Catalyzes the decarboxylation of S-adenosylmethionine to S-adenosylmethioninamine (dcAdoMet), the propylamine donor required for the synthesis of the polyamines spermine and spermidine from the diamine putrescine.
  Evidence for the pathway: by sequence model

Pathway: S-adenosylmethioninamine biosynthesis (amine and polyamine biosynthesis) in Exiguobacterium artemiae (strain DSM 17290 / CCUG 55495 / CIP 109462 / JCM 13490 / 255-15) (Exiguobacterium sibiricum).
